CellML model, repository ModelEngineering/ExplorerSB: Modelling the glucose-insulin regulatory system and ultradian insulin secretory oscillations

Publication: PMID 16712872

This CellML model runs in both COR and OpenCell however it does not recreate the published results. Glucose and insulin concentrations do not oscillate over time. This is most likely to be due to the lack of time delays in the CellML model (which are currently impossible to represent in CellML, but are required for equation 1 in the paper). The units are consistent. Parameter values have been taken from table 1 and di=0.06 and Gin=0.54 - as in figure 4.
ABSTRACT: In the glucose-insulin regulatory system, ultradian insulin secretory oscillations are observed to have a period of 50-150 min. After pioneering work traced back to the 1960s, several mathematical models have been proposed during the last decade to model these ultradian oscillations as well as the metabolic system producing them. These currently existing models still lack some of the key physiological aspects of the glucose-insulin system. Applying the mass conservation law, we introduce two explicit time delays and propose a more robust alternative model for better understanding the glucose-insulin endocrine metabolic regulatory system and the ultradian insulin secretory oscillations for the cases of continuous enteral nutrition and constant glucose infusion. We compare the simulation profiles obtained from this two time delay model with those from the other existing models. As a result, we notice many unique features of this two delay model. Based on our intensive simulations, we suspect that one of the possibly many causes of ultradian insulin secretion oscillations is the time delay of the insulin secretion stimulated by the elevated glucose concentration.
The original paper reference is cited below:
Modeling the glucose-insulin regulatory system and ultradian insulin secretory oscillations with two explicit time delays, Jiaxu Li, Yang Kuang, and Clinton C. Mason, 2006, Journal of Theoretical Biology, 242, 722-735. PubMed ID: 16712872

Component G
  values: G = 1000 mg l, Vg = 10 litre, Gin = 0.54 mg l min, C2 = 144 mg l, C3 = 1000 mg l, C4 = 80 mU l, C5 = 26 mU l, U0 = 40 mg min, Um = 940 mg min, Ub = 72 mg min, beta = 1.77, Rg = 180 mg min, alpha = 0.29 l mU, ti = 100 minute, E = 0.2 l min, Vp = 3 litre, Vi = 11 litre
  d(G)/dtime = Gin + 1 * f5_I + -(1 * f2_G + f3_G * f4_I)
  f2_G = Ub * (1 - exp(1 * (-G) / (C2 * Vg)))
  f3_G = G / (C3 * Vg)
  f4_I = U0 + (Um - U0) / (1 + exp((-beta) * ln(1 * I / (C4 * (1 / Vi + 1 / (E * ti))))))
  f5_I = Rg / (1 + exp(alpha * I / (1 * Vp - 1 * C5)))
Component I
  values: I = 9000 mU l, Rm = 210 mU min, C1 = 2000 mg l, a1 = 300 mg l, di = 0.06 first order rate constant
  d(I)/dtime = 1 * f1_G - di * I
  f1_G = Rm / (1 + exp((C1 - G) / (1 * Vg) / a1))